MNXR185006: reaction in the MetaNetX namespace

Reaction: L-homomethionine (MNXM1371805) + Reduced flavin (MNXM728242) + O2 (MNXM735438) = Flavin (MNXM729101) + N-hydroxyhomomethionine (MNXM97578) + H2O (WATER)
Not balanced or not checked.
Compounds:
- L-homomethionine (MNXM1371805; chebi:50708), C6H13NO2S, charge 0, SMILES CSCCC[C@H](N)C(=O)O
- Reduced flavin (MNXM728242; seedM:cpd21035), C12H11N4O2*, charge 0, SMILES [*]N1C2=CC(C)=C(C)C=C2NC2C(=O)NC(=O)N=C21
- O2 (MNXM735438; chebi:15379), O2, charge 0, SMILES O=O
- Flavin (MNXM729101; seedM:cpd11630), C12H9N4O2*, charge 0, SMILES [*]N1C2=CC(C)=C(C)C=C2N=C2C(=O)NC(=O)N=C21
- N-hydroxyhomomethionine (MNXM97578; metacycM:CPD-14043), C6H12NO3S, charge -1, SMILES CSCCC[C@H](NO)C(=O)[O-]
- H2O (WATER; mnx:WATER), H2O, charge 0, SMILES [H]O[H]

The same reaction in each source database:
- ModelSEED rxn43173: O2 + Homomethionine + Reduced flavin = H2O + 2 H+ + Flavin + N-hydroxyhomomethionine
